increased MyD88 activation leads to Increased activation, Nuclear factor kappa B (NF-kB)
Key event relationship 2430, AOP-Wiki
Upstream event: increased MyD88 activation
Downstream event: Increased activation, Nuclear factor kappa B (NF-kB)

Part of:
- Dysregulated prolonged Toll Like Receptor 9 (TLR9) activation leading to Multi Organ Failure involving Acute Respiratory Distress Syndrome (ARDS) (AOP 377)